Pathway figure: HSC aging and senescent immune remodeling
Paper: HSC aging and senescent immune remodeling. Michael D. Denkinger, et al. Trends Immunol. ;36(12):815-824. PMC4710174, F1
Text mining of the figure suggests these Homo sapiens genes: WNT5A, CXCL12, CDC42, CTNNB1, SATB1
Text mining of the figure suggests these Mus musculus genes: Wnt5a, Cxcl12, Cdc42, wh, Ctnnb1, Satb1

Caption: Wnt signaling in old HSCs switches from a canonical β-catenin-dependent pathway to a non-canonical pathway associated mainly to Wnt5a []. This again increases the activity of the small RhoGTPase CDC42 and results in an increase of Ca2+ (or induction of JNK pathways) to regulate transcription factors such as NFAT. There seems to be a substantial Wnt/NOTCH crosstalk resulting in upregulated intrinsic NOTCH signaling and less polarity. Apolarity might be linked to the mode of the cell division and thus fate of the daughter cells. These changes in polarity could also be influenced by the down-regulation of the global chromatin regulator Satb1 upon aging [] and changes of cytokines in the niche (i.e. CXCL12) []. Potential modification targets that have been identified so far are CDC42 inhibitor (CASIN)[], Sat1b [], Wnt pathways [, , ] or Calcium signaling (i.e. via for example physical activity []). With respect to later stages in T-cell development, certain cytokines such as IL-7, IL-12, IL-15 or IL-22 and growth factors such as KGF (important for the stability of the thymic microenvironment) have been introduced as potential targets for restoring T-cell function, immunity and response to vaccination []. Notably, in these stages, Sat1b also seems to be crucial for Th2-type T-cell development in a (canonical) Wnt-dependent manner []. Potential novel and currently used targets for attenuation of SIR are marked in green.
